APP intracellular maturation and its cleavage by secretases
The Glucose Metabolic Pathway as A Potential Target for Therapeutics: Crucial Role of Glycosylation in Alzheimer’s Disease. Vidyasagar Naik Bukke, et al. Int J Mol Sci. 2020 Oct;21(20):7739. PMC7589651, F2

Schematic representation of APP intracellular maturation and its cleavage by secretases. (1) β-Amyloid precursor protein (APP) undergoes glycosylation in the Golgi apparatus and, then, translocates to cell membrane for secretase cleavage (2) The increase of APP glycosylation drives toward the non-amyloidogenic pathway. α-secretase cleaves APP within the β-Amyloid (Aβ) sequence producing the C-terminal fragment α (CTFα) and soluble N-terminal fragment α (sAPPα), which has neuroprotective properties. Afterwards, γ-secretase cleaves CTFα into N-terminal fragment (P3) and a soluble APP intracellular domain (AICD). (3) The pharmacological inhibition of APP glycosylation retains the protein in the Golgi apparatus preventing its transport to cell membrane. The reduction of the glycosylation process drives the amyloidogenic pathway. (4) In the amyloidogenic pathway, β-secretase cleaves APP producing soluble N-terminal fragment β (sAPPβ) and membrane bound C-terminal fragment β (CTFβ). Then, γ-secretase processes CTFβ into AICD and Aβ42, which forms extracellular Aβ plaques. (5) α-secretase is a member of ‘a disintegrin and metalloprotease’ (ADAM) family and, in particular, ADAM10 cleaves APP increasing the levels of sAPPα leading to neuroprotection. (6) The genetic deletion of ADAM10 suppresses the α-cleavage of APP, decreases in sAPPα levels and increases Aβ42 formation in ADAM10 knockout (KO) mice (Adam10−/−). (7) β-site APP cleaving enzyme-1 (BACE1) contains N-glycans, which are further modified by a glycosyltransferases, namely β1,4-N-acetylglucosaminyltransferase (GnT-III) that is encoded by the Mgat3 gene. In GnT-III WT mice (Mgat3+/+ mice), BACE1 localizes in early endosomes and is modified by GnT-III to bear bisecting GlcNAc generating Aβ42 elevation. (8) In contrast, in GnT-III knockout (KO) mice (Mgat−/− mice), BACE1 is relocated to late endosomes/lysosomes where BACE1 is degraded leading to a decrease of Aβ42 levels. (Red/green up arrows: Increase; Red/green down arrows: Decrease).
